Possible Homo sapiens genes, matched automatically to the figure's text: NDUFAF2, MRPL2, TIMM13, TOMM22, MTX1, CP, HT
Possible Mus musculus genes, matched automatically to the figure's text: Ndufaf2, Mrpl2, Timm13, Tomm22, nd, Mtx1, Cp, Ht

Caption: A complex interaction between different pathways following the GSK-J4 treatment. A The most enriched biological processes after GSK-J4 treatment, showing substantial enrichment of mitochondrial function and organization, and translation. Gene ontology analysis was performed using Enrichr, with redundant terms trimmed using Revigo (unadjusted P < 0.01). B Network visualization of the downstream targets of GSK-J4 with the canonical pathways overlaid. Many of these genes are involved in the mitochondrial dysfunction pathway, while others show involvement in sirtuin and necroptosis signaling pathways. Schematic downloaded from QIAGEN Ingenuity Pathway Analysis. Green downregulated; red upregulated. Blue leads to inhibition, and yellow indicates inconsistent findings into a downstream state of a molecule
Paper: Increased H3K27 trimethylation contributes to cone survival in a mouse model of cone dystrophy. Annie L. Miller, et al. Cell Mol Life Sci. 2022;79(8):409. PMC9271452, F3
Pathway figure: Increased H3K27 trimethylation contributes to cone survival in a mouse model of cone dystrophy
